MNXR199869: reaction in the MetaNetX namespace

Reaction: an anthraniloyl-[AntG acyl-carrier protein] (MNXM1562705) + H(+) (MNXM1) + O2 (MNXM735438) + NADPH (MNXM738702) = a 1,2-epoxyanthraniloyl-[AntG acyl-carrier protein] (MNXM1562868) + NADP(+) (MNXM5) + H2O (WATER)
Mass and charge balanced.
Compounds:
- an anthraniloyl-[AntG acyl-carrier protein] (MNXM1562705; metacycM:Anthraniloyl-AntG), C21H30N4O9PS*2, charge -1, SMILES [*]N[C@@H](COP(=O)([O-])OCC(C)(C)[C@@H](O)C(=O)NCCC(=O)NCCSC(=O)C1=CC=CC=C1N)C([*])=O
- H(+) (MNXM1; mnx:PROTON), H, charge 1, SMILES [H+]
- O2 (MNXM735438; chebi:15379), O2, charge 0, SMILES O=O
- NADPH (MNXM738702; chebi:57783), C21H26N7O17P3, charge -4, SMILES NC(=O)C1=CN([C@@H]2O[C@H](COP(=O)([O-])OP(=O)([O-])OC[C@H]3O[C@@H](N4C=NC5=C4N=CN=C5N)[C@H](OP(=O)([O-])[O-])[C@@H]3O)[C@@H](O)[C@H]2O)C=CC1
- a 1,2-epoxyanthraniloyl-[AntG acyl-carrier protein] (MNXM1562868; metacycM:Epoxyanthraniloyl-AntG), C21H30N4O10PS*2, charge -1, SMILES [*]N[C@@H](COP(=O)([O-])OCC(C)(C)[C@@H](O)C(=O)NCCC(=O)NCCSC(=O)C12OC1=CC=CC2N)C([*])=O
- NADP(+) (MNXM5; chebi:58349), C21H25N7O17P3, charge -3, SMILES NC(=O)C1=CC=C[N+]([C@@H]2O[C@H](COP(=O)([O-])OP(=O)([O-])OC[C@H]3O[C@@H](N4C=NC5=C4N=CN=C5N)[C@H](OP(=O)([O-])[O-])[C@@H]3O)[C@@H](O)[C@H]2O)=C1
- H2O (WATER; mnx:WATER), H2O, charge 0, SMILES [H]O[H]
EC numbers: 1.14.13

The same reaction in each source database:
- MetaCyc RXN-23196: an anthraniloyl-[AntG acyl-carrier protein] + dioxygen + NADPH + H+ => a 1,2-epoxyanthraniloyl-[AntG acyl-carrier protein] + H2O + NADP+
